T-box(Met) regulon
Oenococcus oeni PSU-1, RegPrecise 3

Biological process: Amino acid metabolism
Effector: Met-tRNA
Regulator family: RF00230
Regulog: T-box(Met) - Lactobacillaceae
Regulator type: RNA regulatory element
Size: 9 genes in 2 operons
Method: comparative genomics reconstruction; positions are relative to the first gene's start codon

Regulated operons:
Operon OEOE_1057-metN-metP-metQ
  Element: TTCAAACGAATTGAT... at -235 (score 83)
  OEOE_1057: GAF domain-containing protein
  metN (OEOE_1056): Methionine ABC transporter ATP-binding protein
  metP (OEOE_1055): Methionine ABC transporter permease protein
  metQ (OEOE_1054): Methionine ABC transporter substrate-binding protein
Operon metQ-metE2-hmrB-metN-metP
  Element: CAAACGAATTGATCC... at -233 (score 91.2)
  metQ (OEOE_1717): Methionine ABC transporter substrate-binding protein
  metE2 (OEOE_1718): Methionine synthase II, vitamin-B12 independent (EC 2.1.1.14)
  hmrB (OEOE_1719): N-acyl-L-amino acid amidohydrolase
  metN (OEOE_1720): Methionine ABC transporter ATP-binding protein
  metP (OEOE_1721): Methionine ABC transporter permease protein
